Ligand: Xcl1
Organism: Mus musculus
Protein name: Lymphotactin

Receptors in cell-cell communication lists:
1. Xcr1 (Chemokine XC receptor 1): listed by Baccin 2020, Cain 2020, CellChatDB v2, CellTalkDB, ConnectomeDB2025, LIANA mouse consensus, NicheNet v1, OmniPath ligrecextra, Yuzwa 2016; XCR signalling; secreted signaling; KEGG: mmu04060; inferred from the human pair; stimulation; Chemokine; secreted ligand; curators' verdict: not expressed; PMID 9632725, 11446740, 19556286, 25497737, 22633458, 10518929, 10699158
2. Adra1a (Alpha-1A adrenergic receptor): listed by NicheNet v1; predicted
3. Adra1b (Alpha-1B adrenergic receptor): listed by NicheNet v1; predicted
4. Adra1d (Alpha-1D adrenergic receptor): listed by NicheNet v1; predicted
5. Agtr1a (Type-1 angiotensin II receptor A): listed by NicheNet v1; predicted
6. Avpr1a (Vasopressin V1a receptor): listed by NicheNet v1; predicted
7. Avpr1b (Vasopressin V1b receptor): listed by NicheNet v1; predicted
8. Bdkrb1 (B1 bradykinin receptor): listed by NicheNet v1; predicted
9. Bdkrb2 (B2 bradykinin receptor): listed by NicheNet v1; predicted
10. Casr (Extracellular calcium-sensing receptor): listed by NicheNet v1; predicted
11. Cckar (Cholecystokinin receptor type A): listed by NicheNet v1; predicted
12. Cckbr (Gastrin/cholecystokinin type B receptor): listed by NicheNet v1; predicted
13. Chrm1 (Muscarinic acetylcholine receptor M1): listed by NicheNet v1; predicted
14. Chrm3 (Muscarinic acetylcholine receptor M3): listed by NicheNet v1; predicted
15. Chrm5 (Muscarinic acetylcholine receptor M5): listed by NicheNet v1; predicted
16. Cysltr1 (Cysteinyl leukotriene receptor 1): listed by NicheNet v1; predicted
17. Cysltr2 (Cysteinyl leukotriene receptor 2): listed by NicheNet v1; predicted
18. Ednra (Endothelin-1 receptor): listed by NicheNet v1; predicted
19. Ednrb (Endothelin receptor type B): listed by NicheNet v1; predicted
20. F2r (Proteinase-activated receptor 1): listed by NicheNet v1; predicted
21. F2rl1 (Proteinase-activated receptor 2): listed by NicheNet v1; predicted
22. F2rl2 (Proteinase-activated receptor 3): listed by NicheNet v1; predicted
23. F2rl3 (Proteinase-activated receptor 4): listed by NicheNet v1; predicted
24. Ffar1 (Free fatty acid receptor 1): listed by NicheNet v1; predicted
25. Ffar2 (Free fatty acid receptor 2): listed by NicheNet v1; predicted
26. Ffar3 (Free fatty acid receptor 3): listed by NicheNet v1; predicted
27. Fpr2 (Formyl peptide receptor 2): listed by NicheNet v1; predicted
28. Gcgr (Glucagon receptor): listed by NicheNet v1; predicted
29. Ghsr (Growth hormone secretagogue receptor type 1): listed by NicheNet v1; predicted
30. Gnrhr (Gonadotropin-releasing hormone receptor): listed by NicheNet v1; predicted
31. Gpr132 (Probable G protein-coupled receptor 132): listed by NicheNet v1; predicted
32. Gpr17 (Uracil nucleotide/cysteinyl leukotriene receptor): listed by NicheNet v1; predicted
33. Gpr4 (G protein-coupled receptor 4): listed by NicheNet v1; predicted
34. Gpr65 (G protein-coupled receptor 65): listed by NicheNet v1; predicted
35. Gpr68 (G protein-coupled receptor 68): listed by NicheNet v1; predicted
36. Gprc6a (G protein-coupled receptor family C group 6 member A): listed by NicheNet v1; predicted
37. Grm1 (Metabotropic glutamate receptor 1): listed by NicheNet v1; predicted
38. Grm5 (Metabotropic glutamate receptor 5): listed by NicheNet v1; predicted
39. Grpr (Gastrin-releasing peptide receptor): listed by NicheNet v1; predicted
40. Hcrtr1 (Orexin/Hypocretin receptor type 1): listed by NicheNet v1; predicted
41. Hcrtr2 (Orexin receptor type 2): listed by NicheNet v1; predicted
42. Hrh1 (Histamine H1 receptor): listed by NicheNet v1; predicted
43. Htr2a (5-hydroxytryptamine receptor 2A): listed by NicheNet v1; predicted
44. Htr2b (5-hydroxytryptamine receptor 2B): listed by NicheNet v1; predicted
45. Htr2c (5-hydroxytryptamine receptor 2C): listed by NicheNet v1; predicted
46. Kiss1r (KiSS-1 receptor): listed by NicheNet v1; predicted
47. Lpar1 (Lysophosphatidic acid receptor 1): listed by NicheNet v1; predicted
48. Lpar2 (Lysophosphatidic acid receptor 2): listed by NicheNet v1; predicted
49. Lpar3 (Lysophosphatidic acid receptor 3): listed by NicheNet v1; predicted
50. Lpar4 (Lysophosphatidic acid receptor 4): listed by NicheNet v1; predicted
51. Lpar5 (Lysophosphatidic acid receptor 5): listed by NicheNet v1; predicted
52. Lpar6 (Lysophosphatidic acid receptor 6): listed by NicheNet v1; predicted
53. Ltb4r1: listed by NicheNet v1; predicted
54. Ltb4r2 (Leukotriene B4 receptor 2): listed by NicheNet v1; predicted
55. Mchr1 (Melanin-concentrating hormone receptor 1): listed by NicheNet v1; predicted
56. Nmbr (Neuromedin-B receptor): listed by NicheNet v1; predicted
57. Nmur1 (Neuromedin-U receptor 1): listed by NicheNet v1; predicted
58. Nmur2 (Neuromedin-U receptor 2): listed by NicheNet v1; predicted
59. Npffr1: listed by NicheNet v1; predicted
60. Npffr2 (Neuropeptide FF receptor 2): listed by NicheNet v1; predicted
61. Npsr1 (Neuropeptide S receptor): listed by NicheNet v1; predicted
62. Ntsr1 (Neurotensin receptor type 1): listed by NicheNet v1; predicted
63. Ntsr2 (Neurotensin receptor type 2): listed by NicheNet v1; predicted
64. Opn4 (Melanopsin): listed by NicheNet v1; predicted
65. Oxtr (Oxytocin receptor): listed by NicheNet v1; predicted
66. P2ry1 (P2Y purinoceptor 1): listed by NicheNet v1; predicted
67. P2ry10 (Putative P2Y purinoceptor 10): listed by NicheNet v1; predicted
68. P2ry2 (P2Y purinoceptor 2): listed by NicheNet v1; predicted
69. P2ry6 (P2Y purinoceptor 6): listed by NicheNet v1; predicted
70. Prokr1 (Prokineticin receptor 1): listed by NicheNet v1; predicted
71. Prokr2 (Prokineticin receptor 2): listed by NicheNet v1; predicted
72. Ptafr (Platelet-activating factor receptor): listed by NicheNet v1; predicted
73. Ptger1 (Prostaglandin E2 receptor EP1 subtype): listed by NicheNet v1; predicted
74. Ptgfr (Prostaglandin F2-alpha receptor): listed by NicheNet v1; predicted
75. Qrfpr (Pyroglutamylated RF-amide peptide receptor): listed by NicheNet v1; predicted
76. Tacr1 (Substance-P receptor): listed by NicheNet v1; predicted
77. Tacr2 (Substance-K receptor): listed by NicheNet v1; predicted
78. Tacr3 (Neuromedin-K receptor): listed by NicheNet v1; predicted
79. Tbxa2r (Thromboxane A2 receptor): listed by NicheNet v1; predicted
80. Trhr (Thyrotropin-releasing hormone receptor): listed by NicheNet v1; predicted
81. Uts2r (Urotensin-2 receptor): listed by NicheNet v1; predicted